Camsap2 (MGI:MGI:1922434)
GO-CAM causal activity model. Organism: Mus musculus.

Annotated activities:
- Camsap2 has microtubule minus-end binding [direct assay: PMID 23169647]
Other statements:
- Camsap2 (located in microtubule cytoskeleton) [direct assay: PMID 23169647]